Complex: PAN2-PAN3 mRNA deadenylation complex
Organism: Homo sapiens
Complex Portal accession: CPX-2259
Also called: PAN deadenylation complex; poly(A)-specific nuclease complex
Assembly: Heterotrimer

A poly(A)-specific 3' exoribonuclease required to regulate Poly(A) tails added to mRNA co-transcriptionally and which are required for the export of mature mRNAs to the cytoplasm The complex is responsible for the preliminary poly(A) trimming of the tail length to a transcript specific size which regulates translation repression and mRNA decay. The remaining trimming is performed by the CCR4-NOT complex (CPX-707/CPX-2522/CPX-2535/CPX-2849). This complex is non-essential, but its deletion results in increased poly(A)-tail length.

Properties: Pan2 deadenylase activity is enhanced by the short form of Pan3 (Q58A45-2) but suppressed by a longer isoform ((Q58A45-2)).

Gene Ontology: PAN complex (GO:0031251); nuclear-transcribed mRNA poly(A) tail shortening (GO:0000289); poly(A)-specific ribonuclease activity (GO:0004535)

Components:
- PAN2 (PAN2-PAN3 deadenylation complex catalytic subunit PAN2, UniProt Q504Q3), 1 copy
- PAN3 (PAN2-PAN3 deadenylation complex subunit PAN3, UniProt Q58A45-2), 2 copies

EC: 3.1.13.4
Reactome: R-HSA-429882
Evidence: physical interaction evidence used in manual assertion (ECO:0000353); intact:EBI-6864215
References: PMID 28559491, PMID 34594027, PMID 23932717